Regulated operon: ywoD
Species: Bacillus subtilis 168
Database: DBTBS 4.1

Genes
Genes Synonyms Direction Genome position Function COG ID
ywoD
- 3753933..3755291 COG2814G

Operon evidence: Genome analysis
Reference: Presecan E, et al. (1997), Genbank Z82987

Promoters

No Data

Terminator

Terminator sequence Absolute position Position from stop codon Free energy [kcal/mol] Downstream of
AGAAAGAGACGGGCTCTGAGGTCTGTCTCTTTTTCTTGTTTAAG
     >>>>>>>>>>    <<<<<<<<<<
3753905..3753928
5..28
-16.2
ywoD
